LGK974 on ccRCC
Porcupine Inhibitor LGK974 Downregulates the Wnt Signaling Pathway and Inhibits Clear Cell Renal Cell Carcinoma. Jianyi Li, et al. Biomed Res Int. 2020;2020:2527643. PMC7040395, F7

Schematic illustration of LGK974 on ccRCC.

Possible Homo sapiens genes, matched automatically to the figure's text: CTNNB1, PORCN, LRP6, LRP5
